Signalling family: NTS signalling
Organism: Mus musculus
Source: CellChatDB v2

Ligand -> receptor pairs (+ joins subunits):
Nts -> Ntsr1 (secreted signaling; KEGG: mmu04080)
Nts -> Ntsr2 (secreted signaling; KEGG: mmu04080)
Nts -> Sort1 (secreted signaling; PMID 34038712)

Ligand-side genes: Nts (Neurotensin/neuromedin N)
Receptor genes: Ntsr1 (Neurotensin receptor type 1); Ntsr2 (Neurotensin receptor type 2); Sort1 (Sortilin)